Relations of Homo sapiens MS4A18 in Comparative Toxicogenomics Database, through Pathway Commons

MS4A18 is affected by aflatoxin B1 [PMID 30157460]; benzo[a]pyrene [PMID 30157460].